Pathway figure: Melatonin biosynthetic pathway
Paper: Melatonin for the treatment of sepsis: the scientific rationale. Ruben Manuel Luciano Colunga Biancatelli, et al. J Thorac Dis. 2020 Feb;12(Suppl 1):S54-S65. PMC7024751, F1
Automatic matches of the figure's words to Homo sapiens gene names (unchecked): AANAT

Caption: Melatonin biosynthetic pathway. Created with ChemDoodle Web with permission ().
